Graphical summary of the Th17 cytokines’ impact on the intestinal permeability
Main genetic factors associated with inflammatory bowel diseases and their consequences on intestinal permeability: involvement in gut inflammation. Arthur Mauduit, et al. J Gastroenterol. 2025 Aug 21;60(11). PMC12549428, F5

Graphical summary of the Th17 cytokines’ impact on the intestinal permeability. In the context of excessive Th17 immune induction, numerous Th17 cytokines are produced and released, including IL-23, IL-22, IL-21, IL-17, IL-17A and IL-17C. These cytokines have opposing effects on epithelial permeability. IL-23 increases transcellular permeability, while IL-22 and IL-17 regulate the pore pathway of paracellular permeability, and IL-21, IL-17A, and IL-17C control the leak pathway of paracellular permeability. Furthermore, although both IL-22 and IL-21 increase paracellular permeability, IL-17, IL-17A, and IL-17C reduce it. Specifically, IL-22 and IL-21 increase paracellular permeability by increasing Claudin 2 expression and reducing Claudin 5 expression, respectively. Conversely, IL-17, IL-17A, and IL-17C reduce paracellular permeability by decreasing Claudin 2 expression and increasing Occludin and Claudin 4 expression, respectively. CLD2 Claudin 2, CLD4 Claudin 4, CLD5 Claudin 5, ERK extracellular signal-regulated kinase, IF Immuno-Fluorescence, IL Interleukin, JAK Janus Kinase, Occ Occludin, TEER Trans-epithelial electrical resistance, WB western Blot, ZO-1 Zonula Occludens 1
